Text mining of the figure suggests these Homo sapiens genes: CGAS, IRF3, MAVS, TRAF2, TBK1, TRAF3, TRAF6, BAX

Caption: The non-transcriptional activation of IRF3 by RIPA causes cell death. IRF3 can be activated by RNA or DNA virus infection, which triggers RIG-I or cGAS signaling pathways. The RIG-I activation by RNA or DNA viruses can recruit a complex by TBK1/TRAF2/TRAF6, which allows the binding of IRF3 to LUBAC. The LUBAC-mediated linear ubiquitination of IRF3 leads to its translocation to the mitochondria and interaction with BAX. Mitochondrial translocation of IRF3/BAX complex leads to cytochrome C release that activates the apoptotic caspases, leading to apoptotic cell death. This pathway has been named ‘RIPA’, which can also be triggered by ethanol, CCL4, and free fatty acids, which activate the PRR signaling pathways.
Paper: Transcriptional and Non-Transcriptional Activation, Posttranslational Modifications, and Antiviral Functions of Interferon Regulatory Factor 3 and Viral Antagonism by the SARS-Coronavirus. Anna Glanz, et al. Viruses. 2021 Apr;13(4):575. PMC8066409, F2
Pathway figure: Non-transcriptional activation of IRF3 by RIPA causes cell death
